MNXR183002: reaction in the MetaNetX namespace

Reaction: (GlcN)1(Ino-P)1 + acetate = (GlcNAc)1(Ino-P)1 + H2O
Not balanced or not checked.
Compounds:
- (GlcN)1(Ino-P)1 (MNXM174065; seedM:cpd21598)
- acetate (MNXM26; chebi:30089), C2H3O2, charge -1, SMILES CC(=O)[O-]
- (GlcNAc)1(Ino-P)1 (MNXM174066; seedM:cpd21597)
- H2O (WATER; mnx:WATER), H2O, charge 0, SMILES [H]O[H]

The same reaction in each source database:
- ModelSEED rxn39529: H2O + (GlcNAc)1(Ino-P)1 = Acetate + (GlcN)1(Ino-P)1
